A drug

Properties:
Formula: C10H15N3O. HCl
Exact mass: 229.0982
Mol weight: 229.71

Efficacy:
Dementia therapeutic adjunct, Muscarinic acetylcholine receptor agonist

Targets:
CHRM1

Pathways of the targets:
Neuroactive ligand-receptor interaction (hsa04080)
Cholinergic synapse (hsa04725)

Interactions:
Drug interaction

Class:
Neuropsychiatric agent
DG01490  Muscarinic cholinergic receptor agonist

The drug described above: Sabcomeline hydrochloride (USAN)
KEGG drug D05779

Classification:
Drug groups > Neuropsychiatric agent > DG01490  Muscarinic cholinergic receptor agonist
Target-based classification of drugs > G Protein-coupled receptors > Rhodopsin family > Acetylcholine (muscarinic) > CHRM1

Comment:
Alzheimer's disease treatment

Cross-references:
CAS: 159912-58-0
PubChem: 47207440
LigandBox: D05779
